# Arterial tortuosity syndrome
KEGG disease H00919
Category: Congenital malformation

Arterial tortuosity syndrome is an autosomal recessive disorder characterized by tortuosity, elongation, stenosis and aneurysm formation in the large and medium-sized arteries with defective elastic fibers of the arterial wall. Other features of this disease are characteristic face and several connective tissue manifestations. It has been speculated that arterial tortuosity syndrome is caused by the upregulation of TGF-beta signaling that stimulates vessel wall cell proliferation, but other mechanism involving disturbed transport of ascorbate, a cofactor for collagen and elastin hydroxylases, has been proposed recently.

## Genes
- SLC2A10 (solute carrier family 2 member 10)

## Classification
- Human diseases in ICD-11 classification > 20 Developmental anomalies > Multiple developmental anomalies or syndromes > LD28  Syndromes with connective tissue involvement as a major feature

## Cross-references
- ICD-11: LD28.Y
- MeSH: C565942
- OMIM: 208050

## References
- Coucke PJ et al. Mutations in the facilitative glucose transporter GLUT10 alter angiogenesis and cause arterial tortuosity syndrome. Nat Genet 38:452-7 (2006) doi:10.1038/ng1764
- Drera B et al. Two novel SLC2A10/GLUT10 mutations in a patient with arterial tortuosity syndrome. Am J Med Genet A 143:216-8 (2007) doi:10.1002/ajmg.a.31514
- Segade F. Glucose transporter 10 and arterial tortuosity syndrome: the vitamin C connection. FEBS Lett 584:2990-4 (2010) doi:10.1016/j.febslet.2010.06.011
